Organism: Bos taurus
Type: enzyme
General function: Involved in thromboxane receptor activity
Specific function: Receptor for thromboxane A2 (TXA2), a potent stimulator of platelet aggregation. The activity of this receptor is mediated by a G-protein that activates a phosphatidylinositol-calcium second messenger system. In the kidney, the binding of TXA2 to glomerular TP receptors causes intense vasoconstriction. Activates phospholipase C and adenylyl cyclase.

## Associated metabolites
Thromboxane A2; Thromboxane

Protein: Thromboxane A2 receptor (gene TBXA2R, UniProt Q95125, BMDBP01892)